Reaction: UDP-N-acetyl-alpha-D-galactosamine (MNXM1100890) + diphosphate (MNXM11) = UTP (MNXM1101474) + N-acetyl-alpha-D-glucosamine 1-phosphate (MNXM1105798) + H(+) (MNXM1)
Mass and charge balanced.
Compounds:
- UDP-N-acetyl-alpha-D-galactosamine (MNXM1100890; chebi:67138), C17H25N3O17P2, charge -2, SMILES CC(=O)N[C@H]1[C@@H](OP(=O)([O-])OP(=O)([O-])OC[C@H]2O[C@@H](N3C=CC(=O)NC3=O)[C@H](O)[C@@H]2O)O[C@H](CO)[C@H](O)[C@@H]1O
- diphosphate (MNXM11; chebi:33019), HO7P2, charge -3, SMILES [H]OP(=O)([O-])OP(=O)([O-])[O-]
- UTP (MNXM1101474; chebi:46398), C9H11N2O15P3, charge -4, SMILES O=C1C=CN([C@@H]2O[C@H](COP(=O)([O-])OP(=O)([O-])OP(=O)([O-])[O-])[C@@H](O)[C@H]2O)C(=O)N1
- N-acetyl-alpha-D-glucosamine 1-phosphate (MNXM1105798; chebi:57776), C8H14NO9P, charge -2, SMILES CC(=O)N[C@H]1[C@@H](OP(=O)([O-])[O-])O[C@H](CO)[C@@H](O)[C@@H]1O
- H(+) (MNXM1; mnx:PROTON), H, charge 1, SMILES [H+]

The same reaction in each source database:
- BiGG: Diphosphate + UDP-N-acetyl-D-galactosamine = N-Acetyl-D-glucosamine 1-phosphate + H+ + UTP C9H11N2O15P3

Names: UDP N acetylglucosamine diphosphorylase; UDP-N-acetylglucosamine diphosphorylase
EC numbers: 2.7.7.23 (UDP-N-acetylglucosamine diphosphorylase)
Source identifiers: BiGG UDPACGLP
MetaNetX MNXR146678
